# Succinyl-CoA synthetase, GDP-forming

Organism: Mus musculus
Source: CORUM
Purification: cosedimentation
Reference: PMID 15234968

Subunits (2):
- Suclg1 (succinate-CoA ligase, GDP-forming, alpha subunit): Succinate--CoA ligase [ADP/GDP-forming] subunit alpha, mitochondrial
- Suclg2 (succinate-Coenzyme A ligase, GDP-forming, beta subunit): Succinate--CoA ligase [GDP-forming] subunit beta, mitochondrial

Synonyms: succinyl-CoA ligase
Functions: purine nucleotide metabolic process; purine nucleobase metabolic process; protein binding; GTP binding; mitochondrion
Disease: A deletion in SUCLG1, a gene that encodes the alpha subunit of the Krebs-cycle enzyme succinate-coenzyme A ligase (SUCL) causes fatal infantile lactic acidosis(PMID:17668387).
